Automatic matches of the figure's words to Homo sapiens gene names (unchecked): IFNG, IL1B, FAS

Caption: PPARγ as a key regulator of lipogenesis in adipocytes and hypothetical major target for inhibitors of insulin-stimulated lipogenesis in obesity. Adipocytes from obese rodents and humans display decreased levels of lipogenic transcription factors (SREBP1c and ChREBP) and lipogenic enzymes (FAS, SCD1, ELOVL, DGAT) compared with lean controls. (a) Attenuation of PPARγ by candidate inhibitors generated in obesity would explain the downregulation of all of these proteins. Direct inhibition of the lipogenic transcription factors and enzymes by such inhibitors is also possible. (b) Inhibition of early steps in insulin signalling is also evident in adipocytes in obesity, through attenuation of IRS tyrosine phosphorylation and other inhibitory mechanisms, as shown in . While the factors listed as candidate inhibitors in the top box can be shown in vitro to exert such effects, the extent to which they contribute to insulin resistance in adipocytes in vivo remains to be fully elucidated. It should be noted that PPARγ also stimulates production of the enzyme phosphoenolpyruvate carboxykinase (not shown in the Figure), which in turn stimulates lipogenesis through the pathway of glyceroneogenesis []. Thus PPARγ disruption will also lead to attenuation of this pathway. DGAT, Diglyceride acyltransferase; ELOVL, Elongation of long-chain fatty acids; SCD1, stearoyl-CoA desaturase
Paper: Insulin signalling mechanisms for triacylglycerol storage. M. P. Czech, et al. Diabetologia. ;56(5):949-964. PMC3652374, Fig. 4
Pathway figure: PPARG as a key regulator of lipogenesis in adipocytes and hypothetical major target for inhibitors of insulin-stimulated lipogenesis in obesity
